Pathway: L-arginine degradation via ADI pathway
Organism: Mycobacterium bovis (strain BCG / Tokyo 172 / ATCC 35737 / TMC 1019)

Class: Amino-acid degradation

Sub-pathway: carbamoyl phosphate from L-arginine
Step 1 of 2: Arginine deiminase, gene arcA (JTY_1030), UniProt C1ALZ2, EC 3.5.3.6
  L-arginine + H2O = L-citrulline + NH4(+) [RHEA:19597]
  Location: Cytoplasm
  Evidence for the pathway: by sequence model
